Pathway: polypeptide chain elongation
Organism: Chlamydomonas reinhardtii (Chlamydomonas smithii)

Class: Protein biosynthesis

Member: Elongation factor Ts, mitochondrial, gene EFTS, UniProt A8IGK2
  Location: Mitochondrion matrix
  Function: Associates with the EF-Tu.GDP complex and induces the exchange of GDP to GTP. It remains bound to the aminoacyl-tRNA.EF-Tu.GTP complex up to the GTP hydrolysis stage on the ribosome. Participates in mitochondrial translation.
  Evidence for the pathway: by similarity
